ERG2, C-8 sterol isomerase ERG2 (Saccharomyces cerevisiae S288c)

Lipid-related gene in the LIPID MAPS Proteome Database (LMP006869). Gene ID 855242. UniProt P32352.

Synonyms: END11
Alternate names: C-8 sterol isomerase ERG2
EC Number: 5.-.-.-
Function: Catalyzes the reaction which results in unsaturation at C-7 in the B ring of sterols.
Pathway: Steroid metabolism; ergosterol biosynthesis; ergosterol from zymosterol: step 2/5.
Similarity: Belongs to the ERG2 family. {ECO:0000305}.
Subcellular Location: Endoplasmic reticulum membrane {ECO:0000305}; Single-pass membrane protein {ECO:0000305}.
KEGG pathways: Steroid biosynthesis
BioCyc pathways: ergosterol biosynthesis
GO function: C-8 sterol isomerase activity (IMP)
GO process: ergosterol biosynthetic process (IMP)
GO component: endoplasmic reticulum (IC); integral component of membrane (IEA)
Domains: ERG2/sigma1 receptor-like